STAT2 (signal transducer and activator of transcription 2)
Homo sapiens, TRRUST v2

Content: regulatory links found by sentence-based text mining and checked by hand

Activated targets (3):
- PTGS2 (prostaglandin-endoperoxide synthase 2): PMID 12586443
- NOS2 (nitric oxide synthase 2): PMID 12586443
- IRF1 (interferon regulatory factor 1): PMID 8647845

Targets, direction not stated (8):
- SCARB1 (scavenger receptor class B member 1): PMID 17998316
- PML (PML nuclear body scaffold): PMID 17062732
- STAT1 (signal transducer and activator of transcription 1): PMID 21498520
- SCARB2 (scavenger receptor class B member 2): PMID 17998316
- IFNA1 (interferon alpha 1): PMID 15827155
- IFIT3 (interferon induced protein with tetratricopeptide repeats 3): PMID 19351818, 20403236
- CCL2 (C-C motif chemokine ligand 2): PMID 17167270
- RCAN1 (regulator of calcineurin 1): PMID 22426484
